Organism: Escherichia coli K-12 MG1655
EC: 3.1.3.23
Location: Cytoplasmic
General function: Involved in catalytic activity
Specific function: Catalyzes the hydrolysis of sugar phosphate to sugar and inorganic phosphate. Has a wide substrate specificity catalyzing the hydrolysis of fructose-1-P most efficiently, but it remains uncertain if this is the real substrate in vivo

Reactions:
Sugar phosphate + Water <=> Sugar + Phosphate
Water + a sugar phosphate => a sugar + Phosphate
Sugar phosphate + Water => Sucrose + Inorganic phosphate

Metabolites:
D-Fructose; D-Glucose; D-Mannose; D-Ribose-5-phosphate; Fructose 6-phosphate; Glucose 6-phosphate; Glycerol; Glycerol 3-phosphate; Inorganic phosphate; Mannose 6-phosphate; Phosphate; Ribose; Sucrose; Sugar phosphate; Water

Gene Ontology:
Function: catalytic activity; hydrolase activity
Process: metabolic process

References:
PMID 9278503, PMID 16738553, PMID 15808744, PMID 8905232, PMID 15657928

Protein: Sugar phosphatase supH (supH, b0822, UniProt P75792)